L-tryptophan biosynthesis in Shigella boydii serotype 4 (strain Sb227)

Class: Amino-acid biosynthesis

Sub-pathway: L-tryptophan from chorismate
Step 5 of 5: Tryptophan synthase alpha chain, gene trpA (SBO_1806), UniProt Q31ZV3, EC 4.2.1.20
  (1S,2R)-1-C-(indol-3-yl)glycerol 3-phosphate + L-serine = D-glyceraldehyde 3-phosphate + L-tryptophan + H2O [RHEA:10532]
  Function: The alpha subunit is responsible for the aldol cleavage of indoleglycerol phosphate to indole and glyceraldehyde 3-phosphate.
  Evidence for the pathway: by sequence model
Step 5 of 5: Tryptophan synthase beta chain, gene trpB (SBO_1805), UniProt Q31ZV4, EC 4.2.1.20
  (1S,2R)-1-C-(indol-3-yl)glycerol 3-phosphate + L-serine = D-glyceraldehyde 3-phosphate + L-tryptophan + H2O [RHEA:10532]
  Cofactors: pyridoxal 5'-phosphate
  Function: The beta subunit is responsible for the synthesis of L-tryptophan from indole and L-serine.
  Evidence for the pathway: by sequence model
